Curated chemical-gene interactions, Comparative Toxicogenomics Database
Organism: Homo sapiens

The compound results in increased expression of protein:
- CDKN1A, ESR1, TP53 (PMID 32001316)

The compound results in decreased expression of protein:
- BCL2, CCNB1 (PMID 32001316)

The compound affects the expression of protein:
- BCL2L1, BID (PMID 32001316)

The compound affects the localization of protein:
- ESR2, PGR (PMID 32001316)

Interactions in context:
- the compound results in increased expression of and results in increased phosphorylation of RB1 protein (PMID 32001316)

Effects on cell and tissue processes:
- the compound results in increased apoptotic process, in Prostate, Cell Line, Tumor (PMID 32001316)
- the compound results in decreased cellular metabolic process, in Prostate, Cell Line, Tumor (PMID 32001316)
- [the compound results in increased negative regulation of mitotic cell cycle] which results in increased G0 to G1 transition, in Prostate, Cell Line, Tumor (PMID 32001316)
- [the compound results in increased negative regulation of mitotic cell cycle] which results in decreased G2/M transition of mitotic cell cycle, in Prostate, Cell Line, Tumor (PMID 32001316)
- [the compound results in increased negative regulation of mitotic cell cycle] which results in decreased mitotic S phase, in Prostate, Cell Line, Tumor (PMID 32001316)
- the compound results in increased negative regulation of mitotic cell cycle, in Prostate, Cell Line, Tumor (PMID 32001316)
- the compound affects protein import into nucleus, in Prostate, Cell Line, Tumor (PMID 32001316)
- [the compound affects protein import into nucleus] which affects the localization of ESR2 protein, in Prostate, Cell Line, Tumor (PMID 32001316)
- [the compound affects protein import into nucleus] which affects the localization of PGR protein, in Prostate, Cell Line, Tumor (PMID 32001316)

Compound: 6-oxocampestanol (MeSH C411123)
